Curated model of A. baumannii ATCC 19606 (BioModels MODEL2406250008): Glycine, serine and threonine metabolism; rn00561 Glycerolipid metabolism; rn00630 Glyoxylate and dicarboxylate metabolism; rn01100 Metabolic pathways; rn01110 Biosynthesis of secondary metabolites
Organism: Acinetobacter baumannii ATCC 19606 = CIP 70.34 = JCM 6841
1 reaction and 1 gene.

reaction | equation | compartment | EC | gene rule | PMID
R01514: ATP:(R)-glycerate 3-phosphotransferase | D-Glycerate + ATP -> 3-Phospho-D-glycerate + ADP | cytoplasm | 2.7.1.31 | PROKKA_01959 | -